Drug: Methylbenactyzium bromide (JP19/INN)
KEGG drug D01315

[Properties]
  Formula: C21H28NO3. Br
  Exact mass: 421.1253
  Mol weight: 422.36

[Efficacy]
  Antispasmodic, Muscarinic acetylcholine receptor antagonist

[Pathways of the targets]
  Neuroactive ligand-receptor interaction (hsa04080)
  Cholinergic synapse (hsa04725)
  Gastric acid secretion (hsa04971)

[Interactions]
  Drug interaction

[Class]
  Neuropsychiatric agent
  DG01491  Muscarinic cholinergic receptor antagonist

[Classification]
  Classification of Japanese OTC drugs > Agents for digestive organs > 15 Stomach pain and cramp relievers
  Risk category of Japanese OTC drugs > Second-class OTC drugs > Inorganic and organic chemicals > Methylbenactyzium
  Drug groups > Neuropsychiatric agent > DG01491  Muscarinic cholinergic receptor antagonist
  Target-based classification of drugs > G Protein-coupled receptors > Rhodopsin family > Acetylcholine (muscarinic) > CHRM
  Drugs listed in the Japanese Pharmacopoeia > Chemicals

[Cross-references]
  CAS: 3166-62-9
  PubChem: 7848378
  ChEBI: 31834
  LigandBox: D01315
  NIKKAJI: J334.312J
